Organism: Vibrionales
Source: RegPrecise 3
Regulator type: Transcription factor
Regulation mode: repressor (activator)
Genomes: Vibrio vulnificus CMCP6 (3 genes); Vibrio parahaemolyticus RIMD 2210633 (3 genes); Photobacterium profundum SS9 (3 genes); Vibrio fischeri ES114 (3 genes); Vibrio angustum S14 (3 genes); Vibrio harveyi ATCC BAA-1116 (2 genes)
Most common sites: CGATGTTCAAATGACATCA, CGACGTCAATAGAACATCA, CGATGTTCAAATGACAACA, TGATGTAAAAAAGACACGG, GCGTGTCTTTTTTACATCA, CGATGTAATTAAGACATCA

Regulated gene orthologs, most conserved first:
- norR2 (anaerobic nitric oxide reductase transcription regulator, Fis family): 6 of 6 genomes (VV1_2863, VP1190, PBPRB1897, VF_A0862, VAS14_14734, VIBHAR_02686)
- hcp (Hydroxylamine reductase (EC 1.7.-.-)): 6 of 6 genomes (VV1_2864, VP1189, PBPRB1896, VF_A0863, VAS14_14739, VIBHAR_02687)
- hcr (NADH oxidoreductase hcr (EC 1.-.-.-)): 5 of 6 genomes (VV1_2865, VP1188, PBPRB1895, VF_A0864, VAS14_14744)

Regulog: NorR2 - Vibrionales
Biological process: Nitrosative stress response
Effector: Nitric oxide
Regulator family: Fis
